Reactions and enzymes of one metabolic pathway (part 4 of 11)
-  (EC 5.3.3); muconolactone DELTA-isomerase (EC 5.3.3.4); 4-carboxymethyl-4-methylbutenolide mutase (EC 5.4.99.14);  (EC 5.5.1): 3-methylmuconolactone = 4-methyl-3-oxoadipate enol-lactone
   note: methylmuconolactone isomerase; natural substrates
   ids: KEGG R09225; MetaCyc RXN-10082; BRENDA BS407053
- carbazole 1,9a-dioxygenase (EC 1.14.12.22);  (EC 1.14.12): dibenzofuran + NADH + H+ + O2 = 2,2',3-trihydroxybiphenyl + NAD+
   note: dibenzofuran 4,4a-dioxygenase; natural substrates
   ids: KEGG R05434; MetaCyc R606-RXN; BRENDA BS411986_WOP
-  (EC 1.14.12); naphthalene 1,2-dioxygenase (EC 1.14.12.12); carbazole 1,9a-dioxygenase (EC 1.14.12.22);  (EC 1.14.13): Fluorene + Oxygen + NADH + H+ <=> Fluoren-9-ol + NAD+ + H2O
   note: 9-fluorenone-3,4-dioxygenase: DbfA; natural substrates
   ids: KEGG R05422; MetaCyc FLUORENE-OXYGENASE-RXN; BRENDA BS412059_WOP
-  (EC 1.14.12); naphthalene 1,2-dioxygenase (EC 1.14.12.12): Fluorene + Oxygen + NADH + H+ <=> (+)-(3S,4R)-cis-3,4-Dihydroxy-3,4-dihydrofluorene + NAD+
   note: natural substrates
   ids: KEGG R05423; MetaCyc RXN-2482
- no enzyme assigned: Fluorene + Oxygen + 2 H+ <=> 3,4-Dihydroxyfluorene
   note: natural substrates
   ids: KEGG R05541
- no enzyme assigned: Fluorene + Oxygen + 2 H+ <=> 1,2-Dihydroxyfluorene
   note: natural substrates
   ids: KEGG R05542
-  (EC 4.5.1); hexachlorocyclohexane dehydrochlorinase (EC 4.5.1.B1): gamma-hexachlorocyclohexane = gamma-pentachlorocyclohexene + HCl
   note: natural substrates
   ids: KEGG R05386; MetaCyc LINA1-RXN; BRENDA BS417024
- catechol 2,3-dioxygenase (EC 1.13.11.2) [Bacillus subtilis subsp. subtilis str. 168 catE]: 3-sulfocatechol + O2 + H2O = (2E,4Z)-2-hydroxymuconate + bisulfite + H+
   note: natural substrates
   ids: KEGG R07795; MetaCyc RXN-13704; BRENDA BS422547
- succinate-CoA ligase (ADP-forming) (EC 6.2.1.5) [Homo sapiens SUCLG1, SUCLA2; Mus musculus Suclg1, Sucla2; Saccharomyces cerevisiae S288C LSC1, LSC2; Escherichia coli K-12 sucC, sucD; Arabidopsis thaliana At5g08300, At5g23250, At2g20420; Bacillus subtilis subsp. subtilis str. 168 sucC, sucD]; malate-CoA ligase (EC 6.2.1.9) [Homo sapiens SUCLG1, SUCLA2; Mus musculus Suclg1, Sucla2]: ATP + malate + CoA = ADP + phosphate + malyl-CoA
   note: reversible; natural substrates
   ids: KEGG R01256; MetaCyc MALATE--COA-LIGASE-RXN; BRENDA BR92,BS428301
- chlorobenzene dihydrodiol dehydrogenase (EC 1.3.1.119): 3,6-dichlorobenzene cis-dihydrodiol + NAD+ = 3,6-dichlorocatechol + NADH + H+
   note: cis-chlorobenzene dihydrodiol dehydrogenase, TcbB; natural substrates
   ids: KEGG R05397; MetaCyc CHLOROBENDDH-RXN; BRENDA BS444676
- phosphoadenylyl-sulfate reductase (thioredoxin) (EC 1.8.4.8) [Saccharomyces cerevisiae S288C MET16; Escherichia coli K-12 cysH]: adenosine 3',5'-bisphosphate + sulfite + thioredoxin disulfide = 3'-phosphoadenylyl sulfate + thioredoxin
   note: natural substrates, generic
   ids: KEGG R02021; MetaCyc 1.8.4.8-RXN; BRENDA BR15888
- 2-(acetamidomethylene)succinate hydrolase (EC 3.5.1.29); 2-(hydroxymethyl)-3-(acetamidomethylene)succinate hydrolase (EC 3.5.1.66): 2-(acetamidomethylene)succinate + 2 H2O = acetate + succinate semialdehyde + NH3 + CO2
   note: natural substrates
   ids: KEGG R01649; BRENDA BR19243
- L-rhamnose isomerase (EC 5.3.1.14) [Escherichia coli K-12 rhaA; Bacillus subtilis subsp. subtilis str. 168 rhaA]; ribose isomerase (EC 5.3.1.20): L-rhamnopyranose = L-rhamnulose
   note: natural substrates
   ids: KEGG R02437; MetaCyc RHAMNISOM-RXN; SABIO-RK 2372; BRENDA BR223
- benzylsuccinate synthase (EC 4.1.99.11): benzylsuccinate = toluene + fumarate
   note: BssA,BssB,BssC; natural substrates
   ids: KEGG R05598; MetaCyc RXN-863; BRENDA BR22822
- 2,6-dioxo-6-phenylhexa-3-enoate hydrolase (EC 3.7.1.8): 2,6-dioxo-6-phenylhexa-3-enoate + H2O = benzoate + 2-oxopent-4-enoate
   note: natural substrates
   ids: KEGG R02606; SABIO-RK 2512; BRENDA BR26139,BS165546,BS387151,BS387152
- isocitrate-homoisocitrate dehydrogenase (EC 1.1.1.286); isocitrate dehydrogenase (NAD+) (EC 1.1.1.41) [Homo sapiens IDH3A; Mus musculus Idh3a; Saccharomyces cerevisiae S288C IDH1, IDH2; Arabidopsis thaliana IDH5, IDH6]; isocitrate dehydrogenase (NADP+) (EC 1.1.1.42) [Homo sapiens IDH1, IDH2; Mus musculus Idh1, Idh2; Saccharomyces cerevisiae S288C IDP2, IDP3, IDP1; Escherichia coli K-12 icd; Arabidopsis thaliana CICDH, At5g14590, ICDH; Bacillus subtilis subsp. subtilis str. 168 icd]; homoisocitrate dehydrogenase (EC 1.1.1.87) [Saccharomyces cerevisiae S288C LYS12]: isocitrate + NAD+ = 2-oxoglutarate + CO2 + NADH + H+
   note: natural substrates
   ids: KEGG R00709; SABIO-RK 270; BRENDA BR29304
- isocitrate dehydrogenase (NAD+) (EC 1.1.1.41) [Homo sapiens IDH3A; Mus musculus Idh3a; Saccharomyces cerevisiae S288C IDH1, IDH2; Arabidopsis thaliana IDH5, IDH6]; isocitrate dehydrogenase (NADP+) (EC 1.1.1.42) [Homo sapiens IDH1, IDH2; Mus musculus Idh1, Idh2; Saccharomyces cerevisiae S288C IDP2, IDP3, IDP1; Escherichia coli K-12 icd; Arabidopsis thaliana CICDH, At5g14590, ICDH; Bacillus subtilis subsp. subtilis str. 168 icd]; homoisocitrate dehydrogenase (EC 1.1.1.87) [Saccharomyces cerevisiae S288C LYS12]: isocitrate + NADP+ = 2-oxoglutarate + CO2 + NADPH + H+
   note: two-step reaction (see R01899+R00268); natural substrates
   ids: KEGG R00267; SABIO-RK 269; BRENDA BR29305
- isocitrate lyase (EC 4.1.3.1) [Saccharomyces cerevisiae S288C ICL1; Escherichia coli K-12 aceA; Arabidopsis thaliana ICL]: isocitrate = succinate + glyoxylate
   note: natural substrates
   ids: KEGG R00479; SABIO-RK 911; BRENDA BR3364
- isocitrate dehydrogenase (NADP+) (EC 1.1.1.42) [Homo sapiens IDH1, IDH2; Mus musculus Idh1, Idh2; Saccharomyces cerevisiae S288C IDP2, IDP3, IDP1; Escherichia coli K-12 icd; Arabidopsis thaliana CICDH, At5g14590, ICDH; Bacillus subtilis subsp. subtilis str. 168 icd]: isocitrate + NADP+ = oxalosuccinate + NADPH + H+
   note: the first step of two-step reaction (see R00267, R01899+R00268)   subsequently R00268; natural substrates
   ids: KEGG R01899; SABIO-RK 242; BRENDA BR53270
- aconitate hydratase (EC 4.2.1.3) [Homo sapiens ACO1, ACO2; Mus musculus Aco1, Aco2; Saccharomyces cerevisiae S288C ACO1; Escherichia coli K-12 acnA, acnB, prpD; Arabidopsis thaliana ACO1, ACO2, ACO3; Bacillus subtilis subsp. subtilis str. 168 citB]: isocitrate = cis-aconitate + H2O
   note: natural substrates
   ids: KEGG R01900; SABIO-RK 273; BRENDA BS18708
- nitrite reductase (cytochrome; ammonia-forming) (EC 1.7.2.2) [Escherichia coli K-12 nrfA]: NH3 + 2 H2O + 6 ferricytochrome c = nitrite + 6 ferrocytochrome c + 7 H+
   note: natural substrates, protein
   ids: KEGG R05712; BRENDA BR29458
- sulfite dehydrogenase (cytochrome) (EC 1.8.2.1); sulfite oxidase (EC 1.8.3.1) [Homo sapiens SUOX; Mus musculus Suox; Arabidopsis thaliana SOX]: sulfite + 2 ferricytochrome c + H2O = sulfate + 2 ferrocytochrome c + 2 H+
   note: natural substrates
   ids: KEGG R00528; SABIO-RK 946; BRENDA BR36974
- nitrous-oxide reductase (EC 1.7.2.4): nitrogen + H2O + 2 ferricytochrome c = nitrous oxide + 2 ferrocytochrome c + 2 H+
   note: natural substrates, protein
   ids: KEGG R02804; BRENDA BR36994
- nitric oxide reductase (cytochrome c) (EC 1.7.2.5): nitrous oxide + 2 ferricytochrome c + H2O = 2 nitric oxide + 2 ferrocytochrome c + 2 H+
   note: The acceptor is cytochrome c551.; natural substrates, protein
   ids: KEGG R00294; BRENDA BR37038
- hydrazine dehydrogenase (EC 1.7.2.8): hydrazine + 4 ferricytochrome c = N2 + 4 ferrocytochrome c
   note: natural substrates, protein
   ids: KEGG R07174; BRENDA BR47627
- nitrite reductase (NO-forming) (EC 1.7.2.1); hydroxylamine dehydrogenase (EC 1.7.2.6); sulfite oxidase (EC 1.8.3.1) [Homo sapiens SUOX; Mus musculus Suox; Arabidopsis thaliana SOX]: nitric oxide + H2O + ferricytochrome c = nitrite + ferrocytochrome c + 2 H+
   note: natural substrates, protein
   ids: KEGG R00783; BRENDA BR48041
- alcohol dehydrogenase (cytochrome c) (EC 1.1.2.8); 1-butanol dehydrogenase (cytochrome c) (EC 1.1.2.9): ethanol + 2 ferricytochrome c = ethanal + 2 ferrocytochrome c
   note: natural substrates, protein
   ids: KEGG R05198; BRENDA BS424803
- trimethylamine-N-oxide reductase (EC 1.7.2.3) [Escherichia coli K-12 torA, torZ]: Trimethylamine + 2 Ferricytochrome c + H2O <=> Trimethylamine N-oxide + 2 Ferrocytochrome c + 2 H+
   note: natural substrates, protein
   ids: KEGG R02560
- alcohol dehydrogenase (cytochrome c) (EC 1.1.2.8): 2-Chloroethanol + 2 Ferricytochrome c <=> Chloroacetaldehyde + 2 Ferrocytochrome c + 2 H+
   note: natural substrates, protein
   ids: KEGG R05285
- glutaryl-CoA dehydrogenase (ETF) (EC 1.3.8.6) [Homo sapiens GCDH; Mus musculus Gcdh]: glutaryl-CoA + electron-transfer flavoprotein = crotonyl-CoA + CO2 + reduced electron-transfer flavoprotein
   note: natural substrates, protein
   ids: KEGG R02488; BRENDA BR36856
- dimethylamine dehydrogenase (EC 1.5.8.1): dimethylamine + H2O + electron-transfer flavoprotein = methylamine + formaldehyde + reduced electron-transfer flavoprotein
   note: natural substrates, protein
   ids: KEGG R01588; BRENDA BR36967
- trimethylamine dehydrogenase (EC 1.5.8.2): trimethylamine + H2O + electron-transfer flavoprotein = dimethylamine + formaldehyde + reduced electron-transfer flavoprotein
   note: natural substrates, protein
   ids: KEGG R02511; BRENDA BR36968
- (2S)-methylsuccinyl-CoA dehydrogenase (EC 1.3.8.12): (2S)-methylsuccinyl-CoA + electron-transfer flavoprotein = 2-methylfumaryl-CoA + reduced electron-transfer flavoprotein
   note: natural substrates, protein
   ids: KEGG R09293; BRENDA BR51215
- [methyl-Co(III) methylamine-specific corrinoid protein]:coenzyme M methyltransferase (EC 2.1.1.247); trimethylamine-corrinoid protein Co-methyltransferase (EC 2.1.1.250): Trimethylamine + Coenzyme M <=> 2-(Methylthio)ethanesulfonate + Dimethylamine
   note: methylcobamide:CoM methyltransferase: mtbA   trimethylamine methyltransferase: mttB   trimethylamine corrinoid protein: mttC   two-step reaction (see R10016+R10000); natural substrates
   ids: KEGG R09124
- unspecific monooxygenase (EC 1.14.14.1) [Homo sapiens CYP1A1, CYP1A2, CYP1B1, CYP26C1, CYP2A7, CYP2A13, CYP2C8, CYP2C9, CYP2C18, CYP2C19, CYP2D7, CYP2E1; Mus musculus Cyp1a1, Cyp1a2, Cyp1b1, Cyp2c37, Cyp2c38, Cyp2c39, Cyp2c54, Cyp2c55, Cyp26c1, Cyp2a4, Cyp2a5, Cyp2a12; Arabidopsis thaliana CYP86A2, CYP86A4, CYP86A7, CYP86A8; Bacillus subtilis subsp. subtilis str. 168 cypB, cypD]; benzoate 4-monooxygenase (EC 1.14.14.92): benzoate + [reduced NADPH-hemoprotein reductase] + O2 = 4-hydroxybenzoate + [oxidized NADPH-hemoprotein reductase] + H2O
   note: natural substrates, generic, protein
   ids: KEGG R01295; BRENDA BR40521
- phenylacetate 2-hydroxylase (EC 1.14.14.54): phenylacetate + [reduced NADPH-hemoprotein reductase] + O2 = (2-hydroxyphenyl)acetate + [oxidized NADPH-hemoprotein reductase] + H2O
   note: natural substrates, generic, protein
   ids: KEGG R05487; BRENDA BR52147
- (R)-benzylsuccinyl-CoA dehydrogenase (EC 1.3.8.3): (R)-2-benzylsuccinyl-CoA + electron-transferring flavoprotein = (E)-2-benzylidenesuccinyl-CoA + reduced electron-transferring flavoprotein
   note: BbsG; natural substrates, protein
   ids: KEGG R05584; BRENDA BR47377
- allose kinase (EC 2.7.1.55) [Escherichia coli K-12 alsK]: ATP + D-allose = ADP + D-allose 6-phosphate
   note: natural substrates
   ids: KEGG R03576; BRENDA BR47422
- thiosulfate dehydrogenase (quinone) (EC 1.8.5.2): 2 thiosulfate + 6-decylubiquinone + 2 H+ = tetrathionate + 6-decylubiquinol
   note: natural substrates
   ids: KEGG R07177; BRENDA BR48503
- malate dehydrogenase (quinone) (EC 1.1.5.4) [Escherichia coli K-12 mqo]: (S)-malate + a quinone = oxaloacetate + reduced quinone
   note: natural substrates
   ids: KEGG R00361; BRENDA BR49054,BS421758
- succinate dehydrogenase (EC 1.3.5.1) [Homo sapiens SDHA, SDHB; Mus musculus Sdha, Sdhb; Saccharomyces cerevisiae S288C SDH1, SDH2, YJL045W; Escherichia coli K-12 frdA, frdB, sdhA, sdhB; Arabidopsis thaliana SDH1-1, SDH1-2, SDH2-1, SDH2-2, SDH2-3; Bacillus subtilis subsp. subtilis str. 168 sdhA, sdhB]: succinate + a quinone = fumarate + a quinol
   note: electron transport complex II; natural substrates, multi-step reaction
   ids: KEGG R02164; BRENDA BR49374
- 2-phospho-L-lactate transferase (EC 2.7.8.28): (2S)-lactyl-2-diphospho-5'-guanosine + 7,8-didemethyl-8-hydroxy-5-deazariboflavin = GMP + coenzyme F420-0
   note: natural substrates
   ids: KEGG R09398; MetaCyc RXN-21089; SABIO-RK 13518; BRENDA BR49191,BR53128
- methylamine dehydrogenase (amicyanin) (EC 1.4.9.1): methylamine + H2O + 2 amicyanin = formaldehyde + NH3 + 2 reduced amicyanin
   note: natural substrates
   ids: KEGG R00606; MetaCyc RXN-2841; SABIO-RK 12825; BRENDA BR49572
- (E)-benzylidenesuccinyl-CoA hydratase (EC 4.2.1.180): E-Phenylitaconyl-CoA + H2O <=> (2S)-[(R)-Hydroxy(phenyl)methyl]succinyl-CoA
   note: BbsH; natural substrates
   ids: KEGG R05599; MetaCyc RXN-902; BRENDA BR53435
- aryl-acylamidase (EC 3.5.1.13); nicotinamidase (EC 3.5.1.19) [Saccharomyces cerevisiae S288C PNC1; Escherichia coli K-12 pncA; Arabidopsis thaliana NIC1, NIC2, NIC3]; amidase (EC 3.5.1.4) [Saccharomyces cerevisiae S288C AMD2; Arabidopsis thaliana AMI1, At4g34880]; nitrilase (EC 3.5.5.1) [Arabidopsis thaliana NIT1, NIT2, NIT3, NIT4]: benzamide + H2O = benzoic acid + NH3
   note: natural substrates
   ids: KEGG R05590; BRENDA BS140489
- 2-oxo-3-hexenedioate decarboxylase (EC 4.1.1.77): 4-Oxalocrotonate = 2-Oxopent-4-enoate + CO2
   note: natural substrates
   ids: KEGG R02602; BRENDA BS1617
- acylphosphatase (EC 3.6.1.7) [Homo sapiens ACYP1, ACYP2; Mus musculus Acyp1, Acyp2; Escherichia coli K-12 yccX; Bacillus subtilis subsp. subtilis str. 168 acyP]: benzoyl phosphate + H2O = benzoate + phosphate
   note: natural substrates
   ids: KEGG R01421; SABIO-RK 1608; BRENDA BS165363
-  (EC 3.7.1); 2,6-dioxo-6-phenylhexa-3-enoate hydrolase (EC 3.7.1.8): 2-hydroxy-6-oxo-6-(2-hydroxyphenyl)hexa-2,4-dienoate + H2O = 2-oxopent-4-enoate + salicylate
   note: 2-hydroxy-6-oxo-6-(2-hydroxyphenyl)-hexa-2,4-dienoate benzoylhydrolase; natural substrates
   ids: KEGG R05360; BRENDA BS165545
-  (EC 1.14.13); methane monooxygenase (soluble) (EC 1.14.13.25); alkene monooxygenase (EC 1.14.13.69): trichloroethylene + NADH + H+ + O2 = 2,2,3-trichlorooxirane + NAD+ + H2O
   note: toluene 2-monooxygenase (ec 1.14.13.-)   Soluble methane monooxygenase (ec 1.14.13.25)   NADPH (ec 1.14.13.25, see R07098); natural substrates
   ids: KEGG R09141; BRENDA BS186730
-  (EC 1.14.13); methane monooxygenase (soluble) (EC 1.14.13.25); alkane 1-monooxygenase (EC 1.14.15.3): cyclohexane + NADH + H+ + O2 = cyclohexanol + NAD+ + H2O
   note: Alkane monooxygenase (K00496) requires rubredoxin and rubredoxin reductase.; natural substrates
   ids: KEGG R06945; BRENDA BS186758
- glutarate-semialdehyde dehydrogenase (EC 1.2.1.20); L-glutamate gamma-semialdehyde dehydrogenase (EC 1.2.1.88) [Homo sapiens ALDH4A1; Mus musculus Aldh4a1; Saccharomyces cerevisiae S288C PUT2; Escherichia coli K-12 putA; Arabidopsis thaliana ALDH12A1; Bacillus subtilis subsp. subtilis str. 168 putC, rocA]: glutarate semialdehyde + NAD+ + H2O = glutarate + NADH
   note: natural substrates
   ids: KEGG R02401; SABIO-RK 2340; BRENDA BS189150
-  (EC 1.2.1); succinate-semialdehyde dehydrogenase [NAD(P)+] (EC 1.2.1.16) [Saccharomyces cerevisiae S288C UGA2; Escherichia coli K-12 sad]; benzaldehyde dehydrogenase (NAD+) (EC 1.2.1.28) [Homo sapiens ALDH1A1, ALDH1B1, ALDH3A1, ALDH3B1; Mus musculus Aldh1a1, Aldh1b1, Aldh3a1, Aldh3b1; Bacillus subtilis subsp. subtilis str. 168 yfmT]; aldehyde dehydrogenase (NAD+) (EC 1.2.1.3) [Homo sapiens ALDH1A1, ALDH1B1, ALDH3A2, ALDH3B2, ALDH7A1, ALDH9A1, ALDH2; Mus musculus Aldh1a1, Aldh1a7, Aldh1b1, Aldh3a2, Aldh3b2, Aldh3b3, Aldh7a1, Aldh9a1, Aldh2; Saccharomyces cerevisiae S288C ALD2, ALD3, HFD1; Arabidopsis thaliana ALDH22A1, ALDH2B4, ALDH2B7, ALDH2C4, ALDH3F1, ALDH3H1, ALDH3I1, ALDH7B4; Bacillus subtilis subsp. subtilis str. 168 ywdH, aldX, dhaS, aldY]; salicylaldehyde dehydrogenase (EC 1.2.1.65): 2-naphthaldehyde + NAD+ + H2O = 2-naphthoate + NADH
   note: 2-naphthaldehyde dehydrogenase; natural substrates
   ids: KEGG R06928; SABIO-RK 6884; BRENDA BS231562
- no enzyme assigned: 2-Naphthaldehyde <=> 4-Formylsalicylic acid
   note: unclear reaction; natural substrates
   ids: KEGG R06929
-  (EC 6.2.1); 6-carboxyhexanoate-CoA ligase (EC 6.2.1.14) [Bacillus subtilis subsp. subtilis str. 168 bioW]; dicarboxylate-CoA ligase (EC 6.2.1.23): ATP + hexanedioic acid + CoA = AMP + diphosphate + hexanedioyl-CoA
   note: adipate-CoA ligase; natural substrates
   ids: KEGG R06944; BRENDA BS238
- benzoate-CoA ligase (EC 6.2.1.25) [Homo sapiens ACSM2A, ACSM2B, ACSM1; Mus musculus Acsm1, Acsm2; Arabidopsis thaliana AAE20]; 4-hydroxybenzoate-CoA ligase (EC 6.2.1.27) [Arabidopsis thaliana 4CLL6]; anthranilate-CoA ligase (EC 6.2.1.32); 4-chlorobenzoate-CoA ligase (EC 6.2.1.33): ATP + 4-fluorobenzoate + CoA = AMP + diphosphate + 4-fluorobenzoyl-CoA
   note: natural substrates
   ids: KEGG R08117; BRENDA BS251
- benzoate 1,2-dioxygenase (EC 1.14.12.10): 4-Fluorobenzoate + NADH + H+ + Oxygen <=> 4-Fluorocyclohexadiene-cis,cis-1,2-diol-1-carboxylate + NAD+
   note: natural substrates
   ids: KEGG R08110
- cis-1,2-dihydro-1,2-dihydroxynaphthalene dehydrogenase (EC 1.3.1.29): cis-anthracene dihydrodiol + NAD+ = 1,2-dihydroxyanthracene + NADH
   note: natural substrates
   ids: KEGG R07705; BRENDA BS258409
- maleylacetate reductase (EC 1.3.1.32): 2,5-dichloromaleylacetate + NADH = 2-chloro-3-oxohexanedioic acid + NAD+ + Cl-
   note: natural substrates
   ids: KEGG R06848; BRENDA BS258489
- 2-enoate reductase (EC 1.3.1.31); fumarate reductase (NADH) (EC 1.3.1.6) [Saccharomyces cerevisiae S288C FRD1, OSM1]: cinnamic acid + NADH + H+ = 3-phenylpropanoic acid + NAD+
   note: natural substrates
   ids: KEGG R02252; BRENDA BS258623
- nitrite reductase (NO-forming) (EC 1.7.2.1): NO2- + reduced azurin = NO + oxidized azurin
   note: natural substrates
   ids: KEGG R00785; BRENDA BS260637
-  (EC 1.14.13); phenol 2-monooxygenase (NADPH) (EC 1.14.13.7); phenol 2-monooxygenase (FADH2) (EC 1.14.14.20); NAD(P)H dehydrogenase (quinone) (EC 1.6.5.2) [Homo sapiens NQO1; Mus musculus Nqo1; Escherichia coli K-12 chrR, kefF, kefG, nfsB, wrbA, qorB; Arabidopsis thaliana FQR1, At4g27270, At4g36750, At5g58800, NQR]: quinol + O2 + NADPH = 1,2,4-trihydroxybenzene + NADP+ + H2O
   note: natural substrates
   ids: KEGG R06851; SABIO-RK 6426; BRENDA BS288285
- cyclohexanone monooxygenase (EC 1.14.13.22): 2-hydroxycyclohexanone + NADPH + O2 = 1-oxa-2-oxo-3-hydroxycycloheptane + NADP+ + H2O
   note: natural substrates
   ids: KEGG R06622; BRENDA BS288502
- tetrahydromethanopterin S-methyltransferase (EC 2.1.1.86): 5-methyl-5,6,7,8-tetrahydromethanopterin + 2-mercaptoethanesulfonate = 5,6,7,8-tetrahydromethanopterin + 2-(methylthio)ethanesulfonate
   note: natural substrates
   ids: KEGG R04347; BRENDA BS356061
- propionate CoA-transferase (EC 2.8.3.1); glutaconate CoA-transferase (EC 2.8.3.12): acetyl-CoA + acrylate = acetate + acryloyl-CoA
   note: glutaconate CoA-transferase; natural substrates
   ids: KEGG R05509; SABIO-RK 5115; BRENDA BS360567
- carboxymethylenebutenolidase (EC 3.1.1.45) [Saccharomyces cerevisiae S288C YDL086W; Escherichia coli K-12 ysgA]: 4-fluoromuconolactone + H2O = maleylacetate + HF
   note: natural substrates
   ids: KEGG R08121; SABIO-RK 7904; BRENDA BS364274
-  (EC 6.2.1); medium-chain acyl-CoA ligase (EC 6.2.1.2) [Homo sapiens ACSM2A, ACSM2B, ACSF2, ACSL3, ACSL6, ACSM1, ACSM3, ACSM4, ACSM5, ACSM6; Mus musculus Acsf2, Acsl3, Acsl6, Acsm1, Acsm2, Acsm3, Acsm4, Acsm5; Arabidopsis thaliana AAE11, AAE7]; benzoate-CoA ligase (EC 6.2.1.25) [Homo sapiens ACSM2A, ACSM2B, ACSM1; Mus musculus Acsm1, Acsm2; Arabidopsis thaliana AAE20]: ATP + cyclohexanoic acid + CoA = AMP + diphosphate + cyclohexanoyl-CoA
   note: AliA; natural substrates
   ids: KEGG R05620; BRENDA BS368968
-  (EC 1.14.12); biphenyl 2,3-dioxygenase (EC 1.14.12.18); carbazole 1,9a-dioxygenase (EC 1.14.12.22): dibenzo-p-dioxin + NADH + O2 = 2,2',3-trihydroxybiphenyl ether + NAD+
   note: dibenzofuran 4,4a-dioxygenase; natural substrates
   ids: KEGG R05439; BRENDA BS376687
- 4-hydroxy-2-oxoheptanedioate aldolase (EC 4.1.2.52); 4-hydroxy-4-methyl-2-oxoglutarate aldolase (EC 4.1.3.17) [Saccharomyces cerevisiae S288C YER010C; Arabidopsis thaliana At3g02770, At5g16450, At5g56260]; 4-hydroxy-2-oxovalerate aldolase (EC 4.1.3.39) [Escherichia coli K-12 mhpE]; 4-hydroxy-2-oxohexanoate aldolase (EC 4.1.3.43): 4-hydroxy-2-oxovalerate = pyruvate + acetaldehyde
   note: natural substrates
   ids: KEGG R00750; SABIO-RK 1109; BRENDA BS378393
- alcohol dehydrogenase (EC 1.1.1.1) [Homo sapiens ADH1A, ADH1B, ADH1C, ADH6, ADH7, ADH5; Mus musculus Adh1, Adh7, Adh5; Saccharomyces cerevisiae S288C ADH1, ADH2, ADH3, ADH4, ADH5, SFA1; Escherichia coli K-12 yiaY, adhE, adhP, eutG, frmA; Arabidopsis thaliana ADH1, At1g22430, At1g22440, At1g32780, At1g64710, At4g22110, At5g24760, At5g42250, ADH2]; aryl-alcohol dehydrogenase (EC 1.1.1.90) [Homo sapiens ADH1B, ADH1C]: 2-hydroxymethylnaphthalene + NAD+ = 2-formylnaphthalene + NADH
   note: natural substrates
   ids: KEGG R06927; BRENDA BS383019
-  (EC 1.14.13); 3-hydroxyphenylacetate 6-hydroxylase (EC 1.14.13.63): 2-hydroxyphenylacetate + NADH + O2 = 2,5-dihydroxyphenylacetate + NAD+ + H2O
   note: 2-hydroxy-phenylacetate hydroxylase; natural substrates
   ids: KEGG R05450; BRENDA BS386058_WOP
- cis-1,2-dihydro-1,2-dihydroxynaphthalene dehydrogenase (EC 1.3.1.29): benzo(a)pyrene-9,10-dihydrodiol + NAD+ = 9,10-dihydroxy-benzo(a)pyrene + NADH + H+
   note: benzo[a]pyrene-cis-9,10-dihydrodiol:NAD+ 9,10-oxidoreductase; natural substrates
   ids: KEGG R09183; BRENDA BS388181
-  (EC 4.1.2); trans-o-hydroxybenzylidenepyruvate hydratase-aldolase (EC 4.1.2.45): 1-hydroxy-2-naphthaldehyde + pyruvate = (3E)-4-(1-hydroxynaphthalen-2-yl)-2-oxobut-3-enoate + H2O
   note: PhdG; natural substrates
   ids: KEGG R05648; BRENDA BS403235
-  (EC 1.2.1): 1-Hydroxy-2-naphthaldehyde + NAD+ + H2O <=> 1-Hydroxy-2-naphthoate + NADH + H+
   note: PhdH; natural substrates
   ids: KEGG R05649
-  (EC 1.14.12); 4-hydroxyacetophenone monooxygenase (EC 1.14.13.84); phenylacetone monooxygenase (EC 1.14.13.92): 1-indanone + NADPH + H+ + O2 = 3,4-dihydrocoumarin + NADP+ + H2O
   note: 1-indanone monooxygenase   NADH (see R05430); natural substrates
   ids: KEGG R05432; BRENDA BS403247
- soluble epoxide hydrolase (EC 3.3.2.10) [Homo sapiens EPHX3, EPHX2; Mus musculus Ephx3, Ephx2; Saccharomyces cerevisiae S288C LAP2; Arabidopsis thaliana LKHA4]; microsomal epoxide hydrolase (EC 3.3.2.9) [Homo sapiens EPHX1; Mus musculus Ephx1]: ethylene oxide + H2O = ethane-1,2-diol
   note: natural substrates
   ids: KEGG R05842; BRENDA BS405100
-  (EC 1.14.12); carbazole 1,9a-dioxygenase (EC 1.14.12.22): 9-fluorenone + NADH + H+ + O2 = 1,1a-dihydroxy-1-hydrofluoren-9-one + NAD+
   note: 9-fluorenone-3,4-dioxygenase: DbfA; natural substrates
   ids: KEGG R07799; BRENDA BS411441_WOP
- carbazole 1,9a-dioxygenase (EC 1.14.12.22); naphthalene 1,2-dioxygenase (EC 1.14.12.12): anthracene + NADH + H+ + O2 = cis-1,2-dihydroxy-1,2-dihydroanthracene + NAD+
   note: natural substrates
   ids: KEGG R07704; BRENDA BS411631_WOP
-  (EC 1.14): Anthracene + Oxygen + 2 H+ + 2 e- <=> Anthracene-9,10-dihydrodiol
   note: anthracene 9,10-dioxygenase; natural substrates
   ids: KEGG R07687
- 2-hydroxy-6-oxonona-2,4-dienedioate hydrolase (EC 3.7.1.14) [Escherichia coli K-12 mhpC]: (2E,4Z)-2-hydroxy-6-oxonona-2,4-dienedioate + H2O = (2E)-2-hydroxypenta-2,4-dienoate + succinate
   note: natural substrates
   ids: KEGG R02603; BRENDA BS415480
- 4-hydroxy-2-oxoheptanedioate aldolase (EC 4.1.2.52); 4-hydroxy-2-oxovalerate aldolase (EC 4.1.3.39) [Escherichia coli K-12 mhpE]; 4-hydroxy-2-oxohexanoate aldolase (EC 4.1.3.43): propionaldehyde + pyruvate = 4-hydroxy-2-oxohexanoate
   note: natural substrates
   ids: KEGG R05298; SABIO-RK 4907; BRENDA BS417530
- 5-oxopent-3-ene-1,2,5-tricarboxylate decarboxylase (EC 4.1.1.68): 5-carboxy-2-oxohept-3-enedioate + H+ = 2-hydroxyhepta-2,4-dienedioate + CO2
   note: natural substrates
   ids: KEGG R04380; BRENDA BS422664
-  (EC 2.1.1); vanillate/3-O-methylgallate O-demethylase (EC 2.1.1.341): syringate + tetrahydrofolate = 3-O-methylgallate + 5-methyltetrahydrofolate
   note: syringate O-demethylase, desA; natural substrates
   ids: KEGG R09270; MetaCyc RXN-10890; BRENDA BS438468
- (S)-mandelate dehydrogenase (EC 1.1.99.31); (S)-2-hydroxycarboxylate dehydrogenase (EC 1.1.99.B9): (2S)-hydroxy(4-hydroxyphenyl)acetic acid + acceptor = (4-hydroxyphenyl)(oxo)acetic acid + reduced acceptor
   note: natural substrates, generic
   ids: KEGG R04160; BRENDA BS438524
- melamine deaminase (EC 3.5.4.45); atrazine chlorohydrolase (EC 3.8.1.8): 2-chloro-4,6-diamino-s-triazine + H2O = 2-chloro-4-amino-6-hydroxy-s-triazine + NH3
   note: melaminde deaminase, TriA; natural substrates
   ids: KEGG R05569; BRENDA BS438719
- benzoylformate decarboxylase (EC 4.1.1.7): 4-Hydroxyphenylglyoxylate <=> 4-Hydroxybenzaldehyde + CO2
   note: natural substrates
   ids: KEGG R02672; MetaCyc HYDROXYBENZOYLFORMATE-DECARBOXYLASE-RXN
-  (EC SPONTANEOUS): 1,2,4-Trichlorobenzene + Hydrochloric acid <=> 1,3,4,6-Tetrachloro-1,4-cyclohexadiene
   note: spontaneous; natural substrates
   ids: KEGG R05483; MetaCyc LINABSPON-RXN
- chlorobenzene dioxygenase (EC 1.14.12.26): 1,2,4-Trichlorobenzene + NADH + H+ + Oxygen <=> 3,4,6-Trichloro-cis-1,2-dihydroxycyclohexa-3,5-diene + NAD+
   note: chlorobenzene dioxygenase, tcbA; natural substrates
   ids: KEGG R06831; MetaCyc RXN-9877
- no enzyme assigned: 1,2,4-Trichlorobenzene <=> 1,4-Dichlorobenzene
   note: unclear reaction; natural substrates
   ids: KEGG R06849
- methanol dehydrogenase (cytochrome c) (EC 1.1.2.7): 2-Chloroethanol + 2 Ferricytochrome cL <=> Chloroacetaldehyde + 2 Ferrocytochrome cL + 2 H+
   note: natural substrates, generic, protein
   ids: KEGG R09128; MetaCyc MOXXANAU-RXN
- no enzyme assigned: 2-Hydroxy-2-hydropyrone-4,6-dicarboxylate <=> 4-Carboxy-2-hydroxymuconate semialdehyde
   note: tautomeric equilibrium; natural substrates
   ids: KEGG R04489; MetaCyc R107-RXN
- 2-hydroxy-4-carboxymuconate semialdehyde hemiacetal dehydrogenase (EC 1.1.1.312): 2-Hydroxy-2-hydropyrone-4,6-dicarboxylate + NAD+ <=> 2-Pyrone-4,6-dicarboxylate + NADH + H+
   note: R04279 (NADPH); natural substrates
   ids: KEGG R04278
- no enzyme assigned;  (EC 4.2.1): Parapyruvate <=> 4-Methylene-2-oxoglutarate + H2O
   note: natural substrates
   ids: KEGG R05078; MetaCyc R108-RXN
-  (EC 1.1.1): (-)-threo-Iso(homo)2-citrate + NAD+ <=> 2-Oxopimelate + CO2 + NADH + H+
   note: natural substrates
   ids: KEGG R08214; MetaCyc R214-RXN
-  (EC 1.1.1): (-)-threo-Iso(homo)3-citrate + NAD+ <=> 2-Oxosuberate + CO2 + NADH + H+
   note: natural substrates
   ids: KEGG R08215; MetaCyc R218-RXN
- no enzyme assigned: 7-Mercaptoheptanoic acid + L-Threonine + ATP <=> 7-Mercaptoheptanoylthreonine + ADP + Orthophosphate
   note: enzyme not yet characterized; natural substrates
   ids: KEGG R08323; MetaCyc R226-RXN
- no enzyme assigned;  (EC 1.1.1): 2-Hydroxycyclohexane-1-carboxyl-CoA + NAD+ <=> 2-Ketocyclohexane-1-carboxyl-CoA + NADH + H+
   note: BadH; natural substrates
   ids: KEGG R05582; MetaCyc R267-RXN
-  (EC 3.5.2): epsilon-Caprolactam + H2O <=> 6-Aminohexanoate
   note: natural substrates
   ids: KEGG R05356; MetaCyc R561-RXN
-  (EC 1.13.11): 2,2',3-Trihydroxydiphenylether + Oxygen <=> 2-Hydroxy-6-oxo-6-(2-hydroxyphenoxy)-hexa-2,4-dienoate
   note: 2,2',3-trihydroxybiphenyl dioxygenase; natural substrates
   ids: KEGG R05413; MetaCyc R604-RXN
- no enzyme assigned;  (EC 1.14.13): 2,4,5-Trichlorophenoxyacetic acid + Oxygen + NADH + H+ <=> 2,4,5-Trichlorophenol + Glyoxylate + NAD+ + H2O
   note: 2,4,5-trichlorophenoxyacetic acid oxygenase; natural substrates
   ids: KEGG R05418; MetaCyc RXN-10133
-  (EC 4.5.1): 5-Chloro-1,2,4-trihydroxybenzene <=> 2-Hydroxy-1,4-benzoquinone + Hydrochloric acid
   note: natural substrates
   ids: KEGG R05388; MetaCyc RXN-10136
- 3-oxo-5alpha-steroid 4-dehydrogenase (acceptor) (EC 1.3.99.5): 5alpha-Androstane-3,17-dione + Acceptor <=> Androstenedione + Reduced acceptor
   note: A flavoprotein. This bacterial enzyme, characterized from |FRAME: TAX-285|, is involved in androsterone degradation. cf. |FRAME: 1.3.99.5-RXN "EC 1.3.1.22, 3-oxo-5α-steroid 4-dehydrogenase (NADP+)"|.; natural substrates, generic
   ids: KEGG R01834; MetaCyc RXN-12124
- no enzyme assigned: L-Rhamnose <=> L-Rhamnofuranose
   note: The pyranose and furanose ring forms of reducing sugars exist in equilibrium in aqueous solution, varying in proportion depending upon the monosaccharide.  The pyranose ring appears to be more stable than the furanose ring in aqueous solution (in |CITS: [MA98]| and reviewed in |CITS: [FRANKS87]|).  Some pyranase reactions can be enzyme-catalyzed (see |FRAME: CPLX0-7646|) |CITS: [15060078]|.; natural substrates
   ids: KEGG R02438; MetaCyc RXN-12149
- no enzyme assigned;  (EC 1.13.11): Phenanthrene + NADH + H+ + Oxygen <=> (+)-cis-3,4-Dihydrophenanthrene-3,4-diol + NAD+
   note: phenathrene dioxygenase (EC1.13.11.-); natural substrates
   ids: KEGG R05843; MetaCyc RXN-12509
-  (EC 1.14.13): Phenanthrene + Oxygen + NADH + H+ <=> Phenanthrene-9,10-oxide + H2O + NAD+
   note: natural substrates
   ids: KEGG R05653
-  (EC 1.14.13): Phenanthrene + Oxygen + NADH + H+ <=> Phenanthrene-1,2-oxide + H2O + NAD+
   note: natural substrates
   ids: KEGG R05654
-  (EC 1.14.13): Phenanthrene + Oxygen + NADH + H+ <=> 1-Phenanthrol + H2O + NAD+
   note: natural substrates
   ids: KEGG R05655
-  (EC 6.2.1): CoA + ATP + 2,4-Dichlorobenzoate <=> Diphosphate + 2,4-Dichlorobenzoyl-CoA + AMP
   note: natural substrates
   ids: KEGG R05451; MetaCyc RXN-16776
-  (EC 1.3.99); no enzyme assigned: Adipyl-CoA + FAD <=> 5-Carboxy-2-pentenoyl-CoA + FADH2
   note: adipyl-CoA dehydrogenase, DcaA; natural substrates
   ids: KEGG R06943; MetaCyc RXN-22975
- no enzyme assigned: (S)-2-(Hydroxymethyl)glutarate <=> 2-Methyleneglutarate + H2O
   note: enzyme not yet characterized; natural substrates
   ids: KEGG R07986; MetaCyc RXN-7640
- no enzyme assigned;  (EC 3.5.4): Cyromazine + H2O <=> N-Cyclopropylammeline + Ammonia
   note: N-cyclopropylmelamine deaminase; natural substrates
   ids: KEGG R06970; MetaCyc RXN-8018
- no enzyme assigned;  (EC 1.7.1): o-Nitrobenzoate + 2 NADPH + 2 H+ <=> o-Hydroxylaminobenzoate + 2 NADP+ + H2O
   note: nitrobenzoate nitroreductase: NbaA; natural substrates
   ids: KEGG R07727; MetaCyc RXN-8847
-  (EC 1.14.11): 2,4-Dichlorophenoxyacetate + 2-Oxoglutarate + Oxygen <=> 2,4-Dichlorophenol + Glyoxylate + Succinate + CO2
   note: 2,4-dichlorophenoxyacetate alpha-ketoglutarate dioxygenase; natural substrates
   ids: KEGG R05419; MetaCyc RXN-9863
-  (EC 1.97.1): 2,4-Dichlorophenoxyacetate + H+ + 2 e- <=> 4-Chlorophenoxyacetate + Cl-
   note: 2,4-D dehalogenase; natural substrates
   ids: KEGG R05505
-  (EC SPONTANEOUS): 2-Chloro-2,5-dihydro-5-oxofuran-2-acetate <=> cis-4-Carboxymethylenebut-2-en-4-olide + Hydrochloric acid
   note: spontaneous; natural substrates
   ids: KEGG R04500; MetaCyc RXN-9893
- cis-1,2-dihydrobenzene-1,2-diol dehydrogenase (EC 1.3.1.19): Toluene-cis-dihydrodiol + NAD+ <=> 2,3-Dihydroxytoluene + NADH + H+
   note: natural substrates
   ids: KEGG R04088; MetaCyc TOLUENE-DIOL-DEHYDROGENASE-RXN
-  (EC 1.14.12); 2-aminobenzenesulfonate 2,3-dioxygenase (EC 1.14.12.14): Toluene-4-sulfonate + Oxygen + NADH + H+ <=> 4-Methylcatechol + Sulfite + NAD+
   note: natural substrates
   ids: KEGG R05294; MetaCyc TSDOSALCAL-RXN
-  (EC 1.14.13);  (EC 1.14.99): Toluene-4-sulfonate + Oxygen + NADH + H+ <=> 4-Sulfobenzyl alcohol + NAD+ + H2O
   note: natural substrates
   ids: KEGG R05281; MetaCyc TSMOS-RXN
-  (EC 1.14.13): Toluene-4-sulfonate + Oxygen <=> 4-Cresol + Sulfate
   note: toluene-4-sulfonate monooxygenase   incomplete reaction (unidentified electron-donor); natural substrates
   ids: KEGG R07663
- 2-hydroxymuconate tautomerase (EC 5.3.2.6) [Bacillus subtilis subsp. subtilis str. 168 ywhB];  (EC 5.3.3): 2-Oxohept-3-enedioate <=> 2-Hydroxyhepta-2,4-dienedioate
   note: natural substrates
   ids: KEGG R04134; SABIO-RK 3855
-  (EC 4.2.1): 2-Oxohept-3-enedioate + H2O <=> 2,4-Dihydroxyhept-2-enedioate
   note: natural substrates
   ids: KEGG R04132
- protein-Npi-phosphohistidine-L-ascorbate phosphotransferase (EC 2.7.1.194) [Escherichia coli K-12 ulaB]: Protein N(pi)-phospho-L-histidine + Ascorbate <=> Protein histidine + L-Ascorbate 6-phosphate
   note: natural substrates
   ids: KEGG R07671
- dissimilatory sulfite reductase (EC 1.8.99.5): Hydrogen sulfide + Protein disulfide + 2 Acceptor + 3 H2O <=> Sulfite + Protein dithiol + 2 Reduced acceptor + 2 H+
   note: natural substrates, generic
   ids: KEGG R00861
- nicotine dehydrogenase (EC 1.5.99.4): (R,S)-Nicotine + Acceptor + H2O <=> (S)-6-Hydroxynicotine + Reduced acceptor
   note: natural substrates, generic
   ids: KEGG R02860
- nicotine dehydrogenase (EC 1.5.99.4): (R,S)-Nicotine + Acceptor + H2O <=> (R)-6-Hydroxynicotine + Reduced acceptor
   note: natural substrates, generic
   ids: KEGG R07946
- no enzyme assigned: Nicotine + CO2 + H+ <=> 1-Methylpyrrolinium + Nicotinate
   note: nicotine synthase   multi-step reaction   incomplete reaction (requiring NADPH [CPD:C00005] and oxygen [CPD:C00007]); natural substrates, multi-step reaction
   ids: KEGG R02861
-  (EC 6.2.1): 3-Hydroxypropionyl-CoA + Orthophosphate + ADP <=> 3-Hydroxypropanoate + CoA + ATP
   note: 3-hydroxypropionyl-CoA synthetase (ADP-forming); natural substrates
   ids: KEGG R03157
-  (EC 4.1.1): gamma-Oxalocrotonate + H2O <=> 4-Hydroxy-2-oxopentanoate + CO2
   note: natural substrates
   ids: KEGG R04223
-  (EC 1.13.11): 1,1-Dichloro-2-(dihydroxy-4'-chlorophenyl)-2-(4'-chlorophenyl)ethylene + Oxygen <=> 6-Oxo-2-hydroxy-7-(4'-chlorophenyl)-3,8,8-trichloroocta-2E,4E,7E-trienoate
   note: 1,1-dichloro-2-(dihydroxy-4-chlorophenyl)-(4-chlorophenyl)ethylene 1,2-dioxygenase; natural substrates
   ids: KEGG R05256
- biphenyl 2,3-dioxygenase (EC 1.14.12.18): 4-Chlorobiphenyl + Oxygen + NADH + H+ <=> cis-2,3-Dihydro-2,3-dihydroxy-4'-chlorobiphenyl + NAD+
   note: natural substrates
   ids: KEGG R05261
- biphenyl 2,3-dioxygenase (EC 1.14.12.18): 4-Chlorobiphenyl + Oxygen + NADPH + H+ <=> cis-2,3-Dihydro-2,3-dihydroxy-4'-chlorobiphenyl + NADP+
   note: natural substrates
   ids: KEGG R05262
-  (EC 1.7.1): 4-Aminobenzenesulfonate + 4-Aminobenzoate <=> 4-Carboxy-4'-sulfoazobenzene + 4 H+
   note: natural substrates
   ids: KEGG R05277
-  (EC 1.14.12): 4-Aminobenzenesulfonate + Oxygen + 2 H+ <=> 4-Sulfocatechol + Ammonia
   note: natural substrates
   ids: KEGG R05279
- benzaldehyde dehydrogenase (NAD+) (EC 1.2.1.28) [Homo sapiens ALDH1A1, ALDH1B1, ALDH3A1, ALDH3B1; Mus musculus Aldh1a1, Aldh1b1, Aldh3a1, Aldh3b1; Bacillus subtilis subsp. subtilis str. 168 yfmT]; benzaldehyde dehydrogenase (NADP+) (EC 1.2.1.7) [Homo sapiens ALDH3A1, ALDH3B1; Mus musculus Aldh3a1, Aldh3b1]: p-Tolualdehyde + NADP+ + H2O <=> Toluate + NADPH + H+
   note: natural substrates
   ids: KEGG R05289
-  (EC 3.7.1): 2-Hydroxy-6-oxo-octa-2,4-dienoate + H2O <=> 2-Hydroxy-2,4-pentadienoate + Propanoate
   note: EtbD1, EtbD2; natural substrates
   ids: KEGG R05366
- haloalkane dehalogenase (EC 3.8.1.5): trans-1,3-Dichloropropene + H2O <=> trans-3-Chloro-2-propene-1-ol + Hydrochloric acid
   note: natural substrates
   ids: KEGG R05367
- haloalkane dehalogenase (EC 3.8.1.5): cis-1,3-Dichloropropene + H2O <=> cis-3-Chloro-2-propene-1-ol + Hydrochloric acid
   note: natural substrates
   ids: KEGG R05368
- 4,5-dihydroxyphthalate decarboxylase (EC 4.1.1.55): 4-Hydroxyphthalate <=> 3-Hydroxybenzoate + CO2
   note: natural substrates
   ids: KEGG R05375
- dichloromuconate cycloisomerase (EC 5.5.1.11): 2,4-Dichloro-cis,cis-muconate <=> trans-2-Chloro-4-carboxymethylenebut-2-en-1,4-olide + Hydrochloric acid
   note: natural substrates
   ids: KEGG R05393

Pathway: Microbial metabolism in diverse environments (KEGG pathway; reactions matched in BKMS-react)